MNXR187036: reaction in the MetaNetX namespace

Reaction: (6Z,9Z,12Z)-octadecatrienoyl-CoA (MNXM1104071) + RH (MNXM730255) = (6Z,9Z,12Z)-octadecatrienoyl-containing glycerolipid (MNXM11636) + CoA (MNXM727276)
Not balanced or not checked.
Compounds:
- (6Z,9Z,12Z)-octadecatrienoyl-CoA (MNXM1104071; chebi:57363), C39H60N7O17P3S, charge -4, SMILES CCCCC/C=C\C/C=C\C/C=C\CCCCC(=O)SCCNC(=O)CCNC(=O)[C@H](O)C(C)(C)COP(=O)([O-])OP(=O)([O-])OC[C@H]1O[C@@H](N2C=NC3=C2N=CN=C3N)[C@H](O)[C@@H]1OP(=O)([O-])[O-]
- RH (MNXM730255; seedM:cpd11855), *, charge 0, SMILES [*]
- (6Z,9Z,12Z)-octadecatrienoyl-containing glycerolipid (MNXM11636; chebi:90081), C18H29O*, charge 0, SMILES [*]C(=O)CCCC/C=C\C/C=C\C/C=C\CCCCC
- CoA (MNXM727276; chebi:57287), C21H32N7O16P3S, charge -4, SMILES CC(C)(COP(=O)([O-])OP(=O)([O-])OC[C@H]1O[C@@H](N2C=NC3=C2N=CN=C3N)[C@H](O)[C@@H]1OP(=O)([O-])[O-])[C@@H](O)C(=O)NCCC(=O)NCCS

The same reaction in each source database:
- ModelSEED rxn46725: gamma-Linolenoyl-CoA + RH = CoA + Gamma-linolenoyl-groups
